TBX3 (T-box 3)
Signalling relations curated in SPIKE. Organism: Homo sapiens.

Interacts with: TOLLIP (Y2H) [PMID 20936779]